Pathway figure: Mitochondrion: a central architect of copper homeostasis
Paper: The mitochondrion: a central architect of copper homeostasis. Zakery N. Baker, et al. Metallomics. ;9(11):1501-1512. PMC5688007, Figure 2
Automatic matches of the figure's words to Homo sapiens gene names (unchecked): ATP7A, SOD1, COX19, SCO1, SIRT3, GSR

Caption: SCO1 function is integral to a mitochondrial signaling pathway that impinges upon copper homeostasis. The redox state of its cysteinyl sulphurs, which are located within the Cx3C motif, is significantly perturbed in patients with combined COX and total copper deficiencies. Thus, signaling may be directly modulated by the proportion of the SCO1 pool with copper-loaded versus apo-Cx3C motifs, or by the balance of reversible post-translational modifications to one or both of its cysteinyl sulphurs (S-S, SH, SOH, SNO or SSG). How the functional status of SCO1 is sensed and transduced outside of the mitochondrion to effect changes in the abundance or localization of the copper import or efflux machinery remains poorly understood. COX19 partitions between the IMS and the cytosol in a copper-dependent manner, and acts alone or in concert with unknown factors to stimulate ATP7A–mediated copper export from the cell by regulating its trafficking to the plasma membrane and/or increasing the rate of secretion of copper bound to cupro-proteins (e.g Cp, ceruloplasmin) or small molecules (e.g. CuL, copper ligand). Mechanisms that couple SCO1-dependent mitochondrial signaling to the regulation of CTR1 localization or degradation are currently unknown. However, redox and/or metabolic switch mechanisms may contribute to the modulation of SCO1-dependent mitochondrial signaling. Complexes (labeled I-IV) of the electron transport chain (ETC) oxidize NADH and FADH2 while establishing a proton gradient that is harnessed by Complex V to generate ATP. Perturbations in this pathway lead to changes in the NAD+:NADH and AMP:ATP ratios and the activation of the AMPK/p53 pathway and SIRT3, both of which trigger downstream changes in metabolism that may affect cellular copper levels. Complexes I and III of the ETC also generate superoxide anions and ROS are known to promote signaling by post-translationally modifying proteins and/or altering redox balance. Changes in the mitochondrial redox state are sensed primarily by the GSH:GSSG ratio, which is buffered within the matrix by the activity of the enzymes glutathione peroxidase (GPx) and glutathione reductase (GSR).
